2-hydroxy-3-oxopropionate reductase (garR, b3125, UniProt P0ABQ2); also called Tartronate semialdehyde reductase, TSAR

Organism: Escherichia coli K-12 MG1655
EC: 1.1.1.60
General function: Involved in 3-hydroxyisobutyrate dehydrogenase activity
Specific function: (R)-glycerate + NAD(P)(+) = 2-hydroxy-3- oxopropanoate + NAD(P)H

Pathways
superpathway of D-glucarate and D-galactarate degradation (PW000795); Glyoxylate and dicarboxylate metabolism (ec00630); Metabolic pathways (eco01100)

Reactions
NAD(P)+ + Glyceric acid <= NAD(P)H + Tartronate semialdehyde + Hydrogen ion
Glyceric acid + NAD(P)(+) => Tartronate semialdehyde + NAD(P)H

Metabolites
3-Hydroxyisobutyric acid; 5-dehydro-4-deoxy-D-glucarate(2−); Glyceric acid; Hydrogen ion; NAD; NADH; NADP; NADPH; Pyruvic acid; Tartronate semialdehyde

Gene Ontology
Function: 2-hydroxy-3-oxopropionate reductase activity; 3-hydroxyisobutyrate dehydrogenase activity; binding; catalytic activity; coenzyme binding; cofactor binding; oxidoreductase activity; oxidoreductase activity, acting on CH-OH group of donors; oxidoreductase activity, acting on the CH-OH group of donors, NAD or NADP as acceptor; phosphogluconate dehydrogenase (decarboxylating) activity
Process: alcohol metabolic process; branched chain family amino acid metabolic process; cellular aldehyde metabolic process; cellular amino acid and derivative metabolic process; cellular amino acid metabolic process; cellular metabolic process; glucose catabolic process; glucose metabolic process; glyoxylate metabolic process; hexose metabolic process; metabolic process; monosaccharide metabolic process; oxidation reduction; pentose-phosphate shunt; small molecule metabolic process; valine metabolic process

References
PMID 9278503, PMID 16738553, PMID 9772162, PMID 1705543, PMID 10762278